ustiloxin B biosynthetic gene cluster (FunBGCs FBGC00492)

Organism: Aspergillus flavus NRRL 3357
Core enzymes: RiPP PP

Genes, in cluster order
- ustO (FAA01138.1; 249 aa, -): pyridoxamine phosphate oxidase family protein UstO
- ustF1 (FAA01139.1; 504 aa, +): FAD-dependent monooxygenase UstF1
- ustC (FAA01140.1; 500 aa, +): cytochrome P450 monooxygenase UstC
- ustA (FAA01141.1; 237 aa, +): ustiloxin proprotein UstA
- ustYa (FAA01142.1; 255 aa, -): DUF3328 protein UstYa
- ustP (FAA01143.1; 606 aa, +): peptidase UstP
- ustYb (FAA01144.1; 259 aa, -): DUF3328 protein UstYb
- ustH (FAA01145.1; 591 aa, +): gamma-glutamyltranspeptidase UstH
- ustD (FAA01146.1; 439 aa, -): PLP-containing enzyme UstD
- ustF2 (FAA01147.1; 475 aa, +): FAD-dependent monooxygenase UstF2
- ustQ (FAA01148.1; 358 aa, +): tyrosinase UstQ
- ustT (FAA01149.1; 513 aa, -): major facilitator superfamily transporter UstT
- ustR (FAA01150.1; 588 aa, +): transcription factor UstR
- ustM (FAA01151.1; 296 aa, -): methyltransferase UstM
- ustS (FAA01152.1; 276 aa, +): glutathione S-transferase UstS

References: PMID 24841822, doi:10.1016/j.fgb.2014.04.011